CJ 13610
Homo sapiens, Comparative Toxicogenomics Database, MeSH C496810

CJ 13610 results in decreased activity of protein:
- ALOX5 (PMID 18295198)

Interactions in context:
- CJ 13610 inhibits the reaction [ALOX5 protein results in increased metabolism of Arachidonic Acid] (PMID 18295198)
